L-valine biosynthesis in Geotalea daltonii (strain DSM 22248 / JCM 15807 / FRC-32) (Geobacter daltonii)

Class: Amino-acid biosynthesis

Sub-pathway: L-valine from pyruvate
Step 2 of 4: Ketol-acid reductoisomerase (NADP(+)), gene ilvC (Geob_1507), UniProt B9M5B1, EC 1.1.1.86
  (2R)-2,3-dihydroxy-3-methylbutanoate + NADP(+) = (2S)-2-acetolactate + NADPH + H(+) [RHEA:22068]
  (2R,3R)-2,3-dihydroxy-3-methylpentanoate + NADP(+) = (S)-2-ethyl-2-hydroxy-3-oxobutanoate + NADPH + H(+) [RHEA:13493]
  Cofactors: Mg(2+)
  Function: Involved in the biosynthesis of branched-chain amino acids (BCAA). Catalyzes an alkyl-migration followed by a ketol-acid reduction of (S)-2-acetolactate (S2AL) to yield (R)-2,3-dihydroxy-isovalerate. In the isomerase reaction, S2AL is rearranged via a Mg-dependent methyl migration to produce 3-hydroxy-3-methyl-2-ketobutyrate (HMKB). In the reductase reaction, this 2-ketoacid undergoes a metal-dependent reduction by NADPH to yield (R)-2,3-dihydroxy-isovalerate.
  Evidence for the pathway: by sequence model
Step 3 of 4: Dihydroxy-acid dehydratase, gene ilvD (Geob_1510), UniProt B9M5B4, EC 4.2.1.9
  (2R)-2,3-dihydroxy-3-methylbutanoate => 3-methyl-2-oxobutanoate + H2O [RHEA:24809]
  (2R,3R)-2,3-dihydroxy-3-methylpentanoate => (S)-3-methyl-2-oxopentanoate + H2O [RHEA:27694]
  Cofactors: [2Fe-2S] cluster, Mg(2+)
  Evidence for the pathway: by sequence model
